Organism: Homo sapiens
Assembly: Heteropentamer

Components:
1. CACNB3 (Voltage-dependent L-type calcium channel subunit beta-3, UniProt P54284), 1 copy
2. CACNG1 (Voltage-dependent calcium channel gamma-1 subunit, UniProt Q06432), 1 copy
3. CACNA1S (Voltage-dependent L-type calcium channel subunit alpha-1S, UniProt Q13698), 1 copy
4. CACNA2D3 processed chain (Voltage-dependent calcium channel subunit alpha-2/delta-3, UniProt Q8IZS8-PRO_0000304647), 1 copy
5. CACNA2D3 processed chain (Voltage-dependent calcium channel subunit alpha-2/delta-3, UniProt Q8IZS8-PRO_0000304648), 1 copy

Disease: Malignant hyperthermia (MH) is a pharmacogenetic disorder of skeletal muscle that presents as a hypermetabolic response to potent volatile anesthetic gases such as halothane, sevoflurane, desflurane and the depolarizing muscle relaxant succinylcholine, and rarely in humans, to stresses such as vigorous exercise and heat. The classic signs of MH include marked hyperthermia, tachycardia, tachypnea, increased carbon dioxide production, increased oxygen consumption, acidosis, muscle rigidity and rhabdomyolysis, all of which are related to a hypermetabolic response. In humans, the syndrome is inherited in autosomal dominant pattern [Orphanet:423].; Hypokalemic periodic paralysis (hypoPP) is characterised by episodes of muscle paralysis lasting from a few to 24-48 hours and associated with a fall in blood potassium levels. Prevalence is estimated at around 1 in 100,000. The paralysis most often affects the four limbs, thus resulting in tetraplegia. Principle triggering factors include meals rich in carbohydrates and rest after exercise. Around 70% of cases are associated with mutations in the muscle calcium channel gene CACNA1S [MONDO:0008223].
Rhea reactions: RHEA:29671
Evidence: biological system reconstruction evidence based on orthology evidence used in manual assertion (ECO:0005544)
References: PMID 26680202, PMID 27273705, PMID 16382099, PMID 15111104

Complex: Cav1.1 voltage-gated calcium channel complex, CACNA2D3-CACNB3-CACNG1 variant
Complex Portal accession: CPX-8764
Also called: Cav1.1 L‐type channel complex; Skeletal muscle dihydropyridin receptor complex; Skeletal muscle VGCC complex

Voltage‐gated calcium channel which reacts to membrane depolarization by opening to allow Ca2+ to move down an electrochemical gradient. The L-type, high voltage-activated Cav1.1 channel is responsible for the excitation-contraction coupling that causes contraction of skeletal muscles in response to changes in membrane potential, relaying an excitatory depolarization in the T-tubular membrane to the calcium release channel in the sarcoplasmic membrane. The action potential-induced conformational changes of the complex activates the type 1 ryanodine receptor ( [RyR1: CPX-3135, RyR3: CPX-3162]), which releases Ca2+ from the sarcoplasmic reticulum, triggering muscle contraction.

Properties: The transmembrane regions of the alpha1 subunits all share the canonical voltage-gated ion channel fold, consisting of four homologous repeats, each containing six transmembrane helices (S1-S6), are interwoven in a domain-swapped manner. The four sets of S5 and S6 segments enclose the central pore domain, which is responsible for the selective Ca2+ permeation. The S1-S4 segments in each repeat constitute the voltage sensing domains that undergo conformational shifts in response to membrane potential changes, transmitting the electric signals to pore gating. Beta subunits bind via their guanylate kinase domain to the alpha1 subunit, increasing folding of the channels and protecting the channels from endoplasmic reticulum (ER)‐associated proteasomal degradation. The alpha2delta subunit produces an additional increase in current density

Gene Ontology: L-type voltage-gated calcium channel complex (GO:1990454); T-tubule (GO:0030315); calcium ion transmembrane transport (GO:0070588); voltage-gated calcium channel activity (GO:0005245); calcium ion binding (GO:0005509); positive regulation of muscle contraction (GO:0045933)